LHX5-AS1 (Homo sapiens): relations recorded in Comparative Toxicogenomics Database

LHX5-AS1 is affected by acrylamide [PMID 32763439].